TMEM179B
Organism: Homo sapiens
Identifier: Q7Z7N9
Protein name: Transmembrane protein 179B

Regulation collected from pathway and interaction resources:
FOXP3 (Forkhead box protein P3) regulates transcription of TMEM179B [HTRIdb; PMID 20554955]

Intercellular roles and location: cell surface, intracellular, transmembrane